Organism: Escherichia coli K-12
EC: 2.1.2.3; 3.5.4.10

Function
Involved in IMP cyclohydrolase activity. 10-formyltetrahydrofolate + 5-amino-1-(5- phospho-D-ribosyl)imidazole-4-carboxamide = tetrahydrofolate + 5- formamido-1-(5-phospho-D-ribosyl)imidazole-4-carboxamide.

Reactions catalysed
Tetrahydrofolic acid + FAICAR => 10-Formyltetrahydrofolate + 1-(5'-Phosphoribosyl)-5-amino-4-imidazolecarboxamide

Enzyme or complex: phosphoribosylaminoimidazolecarboxamide formyltransferase (Bifunctional purine biosynthesis protein purH, purH, UniProt P15639)